A KEGG ortholog group

Pathways:
* PI3K-Akt signaling pathway (map04151)
* Focal adhesion (map04510)
* ECM-receptor interaction (map04512)
* Cell adhesion molecules (map04514)
* Integrin signaling (map04518)
* Regulation of actin cytoskeleton (map04810)
* Cytoskeleton in muscle cells (map04820)
* Human papillomavirus infection (map05165)
* Hypertrophic cardiomyopathy (map05410)
* Arrhythmogenic right ventricular cardiomyopathy (map05412)
* Dilated cardiomyopathy (map05414)

Diseases:
* Renal hypodysplasia and aplasia (H00822)

Functional classification:
* KEGG Orthology (KO) > Brite Hierarchies > Protein families: signaling and cellular processes > Cell adhesion molecules
* Cell adhesion molecules > Integrins > Integrin alpha subunits

The ortholog described above: integrin alpha 8
KEGG ortholog K06584
Symbol: ITGA8

Genes in model organisms:
* Homo sapiens (human): ITGA8
* Mus musculus (house mouse): Itga8
* Rattus norvegicus (rat): Itga8
* Danio rerio (zebrafish): itga8

References:
* Schnapp LM et al. Sequence and tissue distribution of the human integrin alpha 8 subunit: a beta 1-associated alpha subunit expressed in smooth muscle cells. J Cell Sci 108 ( Pt 2):537-44 (1995) PMID:7768999
* Lu M et al. Integrin alpha8beta1 mediates adhesion to LAP-TGFbeta1. J Cell Sci 115:4641-8 (2002) doi:10.1242/jcs.00145
